Reaction: 20.6508 ADP + 20.6508 phosphate = BIOMASS + 0.053446 UTP + 0.036117 GTP + 0.039036 CTP + 0.023315 Phosphatidylinositol (homo sapiens) + 0.50563 L-alanine + 0.54554 L-leucine + 0.002914 Phosphatidylglycerol (homo sapiens) + 0.12641 L-histidine + 0.27942 L-asparagine + 0.005829 Phosphatidylserine (homo sapiens) + 0.41248 L-proline + 0.055374 phosphatidylethanolamine + 0.27519 D-glucose 6-phosphate + 0.59211 L-lysine + 0.35261 L-aspartate + 0.31269 L-threonine + 0.35261 L-valine + 0.53889 glycine + 0.326 L-glutamine + 20.7045 ATP + 0.017486 Sphingomyelin (homo sapiens) + 0.020401 cholesterol + 0.15446 phosphatidylcholine(1+) + 0.28608 L-isoleucine + 0.011658 Cardiolipin + 0.39253 L-serine + 0.046571 L-cysteine + 0.15302 L-methionine + 0.35926 L-arginine + 0.38587 L-glutamate + 0.013306 L-tryptophan + 0.25947 L-phenylalanine + 0.15967 L-tyrosine + 20.6508 H2O
Not balanced or not checked.

The same reaction in each source database:
- BiGG: 20.6508 ADP C10H12N5O10P2 + 20.6508 H+ + 20.6508 Phosphate = BIOMASS + 0.50563 L-Alanine + 0.35926 L-Arginine + 0.27942 L-Asparagine + 0.35261 L-Aspartate + 20.7045 ATP C10H12N5O13P3 + 0.039036 CTP C9H12N3O14P3 + 0.046571 L-Cysteine + 0.27519 D-Glucose 6-phosphate + 0.326 L-Glutamine + 0.38587 L-Glutamate + 0.53889 Glycine + 0.036117 GTP C10H12N5O14P3 + 20.6508 H2O H2O + 0.12641 L-Histidine + 0.28608 L-Isoleucine + 0.54554 L-Leucine + 0.59211 L-Lysine + 0.15302 L-Methionine + 0.25947 L-Phenylalanine + 0.41248 L-Proline + 0.39253 L-Serine + 0.31269 L-Threonine + 0.013306 L-Tryptophan + 0.15967 L-Tyrosine + 0.053446 UTP C9H11N2O15P3 + 0.35261 L-Valine + 0.020401 Chsterol c + 0.011658 Cardiolipin (homo sapiens) + 0.023315 Phosphatidylinositol (homo sapiens) + 0.15446 Phosphatidylcholine (homo sapiens) + 0.055374 Phosphatidylethanolamine (homo sapiens) + 0.002914 Phosphatidylglycerol (homo sapiens) + 0.005829 Phosphatidylserine (homo sapiens) + 0.017486 Sphingomyelin (homo sapiens)

Names: Biomass maintenance reaction without replication precursors

Source identifiers: BiGG BIOMASS_maintenance
MetaNetX MNXR154902
